Pathway figure: Diabetic corneal neuropathy as a surrogate marker for diabetic peripheral neuropathy
Paper: Diabetic corneal neuropathy as a surrogate marker for diabetic peripheral neuropathy. Wei Zheng So, et al. Neural Regen Res. 2022 Oct;17(10):2172-2178. PMC9083173, F1
Automatic matches of the figure's words to Homo sapiens gene names (unchecked): AGER, MOK, NFKB1, IL18, TNF, LONP1, ATP8A2, DNAH8

Caption: Pathogenesis of diabetic neuropathy.A chronic hyperglycemic state predisposes downstream metabolic processes of AGE/receptor for AGE, polyol pathway activation, production of ROS, and the induction of the PKC pathway. The subsequent activation of the nuclear factor kappa B, elevation in mitogen-activated protein kinase as well as the induction of hexosamine pathway heralds the onset of cytokine-mediated pro-inflammatory reactions. Collectively, this culminates in functional and structural aberrations of peripheral neuropathy via several established mechanisms – oxidative stress to nerve cells induced by ischemia, endothelial microangiopathy, and increased neuronal dysfunction. AGE: Advanced glycation end products; ATP: adenosine triphosphotase; IL-1β: interleukin-1 beta; Na+/K+ ATPase: sodium-potassium adenosine triphosphatase; NF-κB: nuclear factor kappa B; RAGE: receptor for advanced glycation end products; TNF-α: tumor necrosis factor alpha.
